Organism: Homo sapiens
Category: Metabolic

## Proteins
Cytochrome P450 3A4 (CYP3A4, P08684)

## Compounds and other labels in the diagram
Liver

## Description
Metabolites of Oteseconazole are predicted with biotransformer.

## References
PMID 35536252

Pathway: Oteseconazole Predicted Metabolism Pathway new (PW176109)